TESK1: pathway-derived functional interactions
Reactome functional interaction network. Organism: Homo sapiens.

- TESK1 is functionally linked, without direction, to [same complex, shared input] PARVA.